Methionine Metabolism in an organism that the file does not name
Subsystem of OptFlux repository model Nmb_iTM560, a genome-scale metabolic model of an organism that the file does not name. It holds 12 reactions and 10 genes.
The model file names no subsystems; reactions are grouped by the subsystem or pathway that their identifiers have in BiGG, VMH, KEGG or MetaCyc, so a group may be only a fragment of its pathway.

reaction | equation | compartment | EC | gene rule | PMID
AHCYSNS: S-adenosylhomocysteine nucleosidase | S-Adenosyl-L-homocysteine + H2O -> Adenine + S-Ribosyl-L-homocysteine | cytosol | 3.2.2.9 | NMB0767 | -
RHCCE: S-ribosylhomocysteine cleavage enzyme | S-Ribosyl-L-homocysteine -> 4,5-dihydroxy-2,3-pentanedione + L-Homocysteine | cytosol | 4.4.1.21 | NMB1981 | -
DHPTDCs: 4,5-dihydroxy-2,3-pentanedione cyclization (spontaneous) | 4,5-dihydroxy-2,3-pentanedione -> H2O + 4-hydroxy-5-methyl-3(2H)-furanone | cytosol | - | Sgene | -
METS: Methionine synthase | 5-Methyltetrahydrofolate + L-Homocysteine + 1e-07 zn2 -> H+ + L-Methionine + 5,6,7,8-Tetrahydrofolate | cytosol | 2.1.1.13 | NMB0944 | -
METAT: Methionine adenosyltransferase | ATP C10H12N5O13P3 + H2O + L-Methionine -> S-Adenosyl-L-methionine + Phosphate + Diphosphate | cytosol | 2.5.1.6 | NMB1799 | -
METOX1s: Methionine oxidation (spontaneous) | Hydrogen peroxide + L-Methionine -> H2O + L-Methionine Sulfoxide | cytosol | - | Sgene | -
METSOXR1: L-methionine-S-oxide reductase | L-Methionine Sulfoxide + Reduced thioredoxin -> H2O + L-Methionine + Oxidized thioredoxin | cytosol | 1.8.4.13, 1.8.4.14 | NMB0006 and NMB0044 | -
METOX2s: Methionine oxidation 2 (spontaneous) | Hydrogen peroxide + L-Methionine -> H2O + L-methionine-R-sulfoxide | cytosol | - | Sgene | -
METSOXR2: L-methionine-R-sulfoxide reductase | L-methionine-R-sulfoxide + Reduced thioredoxin -> H2O + L-Methionine + Oxidized thioredoxin | cytosol | 1.8.4.14 | NMB0006 and NMB0044 | -
HSST: Homoserine O-succinyltransferase | L-Homoserine + Succinyl-CoA -> Coenzyme A + O-Succinyl-L-homoserine | cytosol | 2.3.1.46 | Orphan | -
SHSL1: O-succinylhomoserine lyase (L-cysteine) | L-Cysteine + O-Succinyl-L-homoserine -> L-Cystathionine + H+ + Succinate | cytosol | 2.5.1.48 | NMB0802 | -
SHSL2: O succinylhomoserine lyase  H2S | O-Succinyl-L-homoserine + Hydrogen sulfide -> L-Homocysteine + Succinate | cytosol | 2.5.1.-, 2.5.1.48 | NMB1609 | -

Genes: NMB0767, Sgene, Orphan, NMB1799, NMB0944, NMB0006, NMB0044, NMB1981, NMB0802, NMB1609